# FBXO44
Type: protein
Organism: Homo sapiens
Identifier: Q9H4M3
Protein name: F-box only protein 44

Targets:
- FBXO44 up-regulates the activity of Cullin 1-RBX1-Skp1 (complex) by binding. PMID 23086937
- FBXO44 destabilizes BRCA1 by binding. PMID 23086937